The Putative Phage Spanin 11 (Spanin11) Family (TC 1.M.11)
==========================================================

Transporter Classification Database family. Class 1: Channels/Pores; subclass 1.M: .

The Putative Phage Spanin 11 (Spanin11) Family

The founding member of this family is a putative i-spanin of 204 aas from Mycobacterial phage Swish.